Source: MiMeDB, the Microbial Metabolites Database

## Reactions (main precursor => main product)
Lanosterin => CoA; enzyme: Sterol O-acyltransferase 1; found in 1 microbe, among them Saccharomyces cerevisiae; source RHEA
Ergosterol => CoA; enzyme: Sterol O-acyltransferase 2; found in 1 microbe, among them Saccharomyces cerevisiae; source RHEA
Glycerol 3-phosphate => Phosphate; enzyme: Glycerol-3-phosphate acyltransferase; found in 461 microbes, among them Listeria welshimeri, Burkholderia cenocepacia, Shewanella sp. ANA-3, Francisella tularensis, Candidatus Ruthia magnifica, Chlorobium phaeobacteroides, Yersinia enterocolitica, Neisseria meningitidis, Shewanella sp. W3-18-1, bacilliformis, Campylobacter jejuni, Halorhodospira halophila, Prochlorococcus marinus, Streptococcus pyogenes, Lactococcus lactis, Streptococcus salivarius, Shewanella baltica, Actinobacillus pleuropneumoniae, Rhodobacter sphaeroides, Shewanella loihica, Herminiimonas arsenicoxydans, Desulfotomaculum reducens, Burkholderia vietnamiensis, Chlorobium phaeovibrioides, Aeromonas salmonicida, Yersinia pestis, Enterobacter sp. 638, Shewanella putrefaciens, Bradyrhizobium sp. ORS278, Bradyrhizobium sp. BTAi1, Vibrio cholerae, Legionella pneumophila, Thermotoga petrophila, Staphylococcus aureus, Mycoplasma agalactiae, Haemophilus influenzae, Roseiflexus sp. RS-1, Limosilactobacillus reuteri, Brucella ovis, Pseudomonas putida, Thermosipho melanesiensis, Nitratiruptor sp. SB155-2, Janthinobacterium sp. Marseille, Klebsiella pneumoniae, Alkaliphilus metalliredigens, Sinorhizobium medicae, Pseudomonas aeruginosa, Actinobacillus succinogenes, Ochrobactrum anthropi, pseudotuberculosis, Bacillus cytotoxicus, Anaeromyxobacter sp. Fw109-5, Cronobacter sakazakii, Vibrio campbellii, amyloliquefaciens, Campylobacter concisus, Citrobacter koseri, Arcobacter butzleri, Thermotoga lettingae, Shewanella sediminis, Serratia proteamaculans, Dinoroseobacter shibae, Burkholderia multivorans, Bordetella petrii, Bartonella tribocorum, burnetii, Brucella canis, Methylobacterium extorquens, Brucella suis, Acaryochloris marina, Thermoanaerobacter sp. X514, Thermoanaerobacter pseudethanolicus, Finegoldia magna, Shewanella halifaxensis, Francisella philomiragia, Ureaplasma parvum, Candidatus Endomicrobium trichonymphae, Candidatus Desulforudis audaxviator, Streptococcus pneumoniae, Shewanella woodyi, Candidatus Phytoplasma australiense, Cyanothece sp. ATCC 51142, Exiguobacterium sibiricum, Burkholderia ambifaria, Methylobacterium populi, Burkholderia phymatum, Brucella abortus, Burkholderia phytofirmans, Ralstonia pickettii, tasmaniensis, Wolbachia endosymbiont of Culex quinquefasciatus, Geobacter lovleyi, Chlorobium limicola, Rhizobium etli, Rhodopseudomonas palustris, Chlorobaculum parvum, Cupriavidus taiwanensis, Lactobacillus casei, Proteus mirabilis, Neisseria gonorrhoeae, Prosthecochloris aestuarii, Pelodictyon phaeoclathratiforme, Streptococcus equi, Hydrogenobaculum sp. Y04AAS1, Anaeromyxobacter sp. K, Vibrio fischeri, Ureaplasma urealyticum, Aliivibrio salmonicida, Coxiella burnetii, Bacillus cereus, Cyanothece sp. PCC 8801, Methylobacterium chloromethanicum, Vibrio splendidus, Listeria monocytogenes, Haemophilus parasuis, Thioalkalivibrio sp. HL-EbGR7, Caulobacter crescentus, Desulfovibrio desulfuricans, Anaeromyxobacter dehalogenans, Staphylococcus carnosus, Macrococcus caseolyticus, Agrobacterium vitis, Campylobacter lari, Anaplasma marginale, Geobacter sp. FRC-32, Brucella melitensis; source RHEA
oleoyl-CoA => CoA; enzyme: 1-acyl-sn-glycerol-3-phosphate acyltransferase; found in 2 microbes, among them Saccharomyces cerevisiae; source RHEA
zymosterol => CoA; enzyme: Sterol O-acyltransferase 2; found in 1 microbe, among them Saccharomyces cerevisiae; source RHEA
monacolin J carboxylic acid => lovastatin carboxylic acid; enzyme: Monacolin J acid methylbutanoyltransferase; found in 3 microbes, among them Aspergillus terreus, Monascus pilosus; source RHEA
PC(18:1(9Z)/18:1(9Z)) => PC(18:1(9Z)/0:0); enzyme: Phospholipid:diacylglycerol acyltransferase; found in 1 microbe, among them Saccharomyces cerevisiae; source RHEA
oleoyl-CoA => TG(18:1(9Z)/18:1(9Z)/18:1(9Z)); enzyme: Putative diacyglycerol O-acyltransferase Rv3740c; found in 11 microbes, among them Mycobacterium tuberculosis; source RHEA
Methionine sulfone => N-acetyl-L-methionine sulfone; enzyme: L-methionine sulfoximine/L-methionine sulfone acetyltransferase; found in 4 microbes, among them Pseudomonas aeruginosa, Escherichia coli, Salmonella enterica; source RHEA
L-Methionine sulfoximine => N-acetyl-L-methionine sulfoximine; enzyme: L-methionine sulfoximine/L-methionine sulfone acetyltransferase; found in 4 microbes, among them Pseudomonas aeruginosa, Escherichia coli, Salmonella enterica; source RHEA
Phosphate => Hexadecanoyl-phosphate (n-C16:0); enzyme: Phosphate acyltransferase; found in 1 microbe, among them Streptococcus pneumoniae; source RHEA
1-hexadecanoyl-sn-glycero-3-phosphate => PA(16:0/16:0); enzyme: 1-acyl-sn-glycerol-3-phosphate acyltransferase; found in 1 microbe, among them Streptococcus pneumoniae; source RHEA
Glycerophosphocholine => CoA; enzyme: Glycerophosphocholine acyltransferase 1; found in 1 microbe, among them Saccharomyces cerevisiae; source RHEA
Glycerophosphocholine => sn-glycero-3-phosphoethanolamine; enzyme: Glycerophosphocholine acyltransferase 1; found in 1 microbe, among them Saccharomyces cerevisiae; source RHEA
Trehalose => CoA; enzyme: Acyltransferase PapA3; found in 2 microbes, among them Mycobacterium tuberculosis; source RHEA
Glycerophosphocholine => CoA; enzyme: Glycerophosphocholine acyltransferase 1; found in 2 microbes, among them Schizosaccharomyces pombe, Saccharomyces cerevisiae; source RHEA
oleoyl-CoA => CoA; enzyme: Glycerophosphocholine acyltransferase 1; found in 2 microbes, among them Schizosaccharomyces pombe, Saccharomyces cerevisiae; source RHEA
oleoyl-CoA => CoA; enzyme: Glycerophosphocholine acyltransferase 1; found in 1 microbe, among them Saccharomyces cerevisiae; source RHEA
sn-glycero-3-phosphoethanolamine => CoA; enzyme: Glycerophosphocholine acyltransferase 1; found in 2 microbes, among them Schizosaccharomyces pombe, Saccharomyces cerevisiae; source RHEA

Reaction type: Acylation